# Inhibitor of Bruton tyrosine kinase (gene IBTK, UniProt Q9P2D0, HMDBP07737, locus 6q14.1); also called IBtk

Organism: Homo sapiens
Location: Isoform 2:Nucleus
General function: Involved in protein binding
Specific function: Acts as an inhibitor of BTK tyrosine kinase activity, thereby playing a role in B-cell development. Down-regulates BTK kinase activity, leading to interference with BTK-mediated calcium mobilization and NF-kappa-B-driven transcription
Domains: Ank (PF00023), RCC1 (PF00415), BTB (PF00651)

## Associated metabolites
Calcium

## Gene Ontology
Function: binding; protein binding

## References
PMID 14574404, PMID 15489334, PMID 18669648, PMID 17081983, PMID 12168954, PMID 17974005, PMID 17053785, PMID 10718198, PMID 11577348, PMID 18596081